Reactions with no subsystem in an unnamed organism (part 1 of 2)
Subsystem of hp26695 (BioModels MODEL2404260001), a genome-scale metabolic model of an unnamed organism. It holds 183 reactions and 138 genes.

reaction | equation | compartment | EC | gene rule | PMID
DAAD4: D Amino acid dehydrogenase  D met | D-Methionine + FAD + H2O -> 2-keto-4-methylthiobutyrate + FADH2 + Ammonium | cytosol | - | dadA | -
UNK2: 2-keto-4-methylthiobutyrate transamination | 2-keto-4-methylthiobutyrate + L-Glutamine + 2 H+ -> L-Glutamate + L-Methionine | cytosol | - | - | -
AMPEP5: Aminopeptidase | Ala L glu L + H2O <-> L-Alanine + L-Glutamate | cytosol | - | HP0470 | -
BTS2: Biotin synthase (ala-L producing) | L-Cysteine + Dethiobiotin <-> L-Alanine + Biotin + 2 H+ | cytosol | - | bioB | -
GTMLT: G glutamyltransferase | Reduced glutathione + L-Alanine -> Cys Gly + 5 L Glutamyl L alanine | cytosol | 2.3.2.2 | HP1118 | -
R10645: tRNA (N6-dimethylallyladenosine):sulfur-donor,S-adenosyl-L-methionine C2-methylthiotransferase | tRNA containing 6-isopentenyladenosine + Sulfur donor + 2 S-Adenosyl-L-methionine <-> 2-Methylthio-N6-dimethylallyladenine in tRNA + S-Adenosyl-L-homocysteine + Deoxyadenosine + L-Methionine | cytosol | 2.8.4.3 | miaB | -
R10647 | 2-Thio-N6-dimethylallyladenine in tRNA + S-Adenosyl-L-methionine <-> S-Adenosyl-L-homocysteine + 2-Methylthio-N6-dimethylallyladenine in tRNA | cytosol | 2.8.4.3 | miaB | -
R10220: S-adenosylmethionine:tRNA ribosyltransferase-isomerase | tRNA 7-aminomethyl-7-carbaguanine + S-Adenosyl-L-methionine <-> Adenine + Epoxyquenosine34 tRNA + L-Methionine + H+ | cytosol | 2.4.99.17, 2.4.99.- | queA | -
EPXQR: Epoxyqueuosine reductase | Epoxyquenosine34 tRNA + H+ + NADH -> Quenosine34 tRNA + H2O + NAD+ | cytosol | 1.17.99.6 | queH | -
AGMHE: ADP-D-glycero-D-manno-heptose epimerase | ADP-D-glycero-D-manno-heptose -> ADP-L-glycero-D-manno-heptose | cytosol | 5.1.3.20 | HP0859 | -
RFAC_HP: RFAC HP | ADP-L-glycero-D-manno-heptose + ATP C10H12N5O13P3 -> ADP-L-glycero-D-manno-heptose-7-phosphate + ADP C10H12N5O10P2 + H+ | cytosol | - | - | -
RFA_HP: RFA HP | KDO-lipid IV(A) HP + ADP-L-glycero-D-manno-heptose-7-phosphate + ADP-D-glycero-D-manno-heptose + ADP-L-glycero-D-manno-heptose + 2 UDPglucose + UDPgalactose -> 3 ADP C10H12N5O10P2 + Core lps hp + 3 UDP C9H11N2O12P2 | cytosol | - | HP0279 | -
LPSSYN_HP: LPSSYN HP | Core lps hp + 2 UDP-N-acetyl-D-glucosamine + ADP-D-glycero-D-manno-heptose + 3 GDP-L-fucose + UDPglucose + 2 UDPgalactose + 9 H+ -> Lipopolysacharide Hp specific + 5 UDP C9H11N2O12P2 + ADP C10H12N5O10P2 + 3 GDP C10H12N5O11P2 | cytosol | - | ((HP1416 or HP0208 or HP0159) and HP0279) or (HP0826 and (HP0094 or HP0101)) | -
RNDR4b: Ribonucleoside-diphosphate reductase (UDP) (glutaredoxin) | Glutaredoxin (reduced) + UDP C9H11N2O12P2 -> Glutaredoxin (oxidized) + DUDP C9H11N2O11P2 + H2O | cytosol | - | - | -
GRXR: Glutaredoxin reductase | Glutaredoxin (oxidized) + 2 Reduced glutathione -> Glutaredoxin (reduced) + Oxidized glutathione | cytosol | 1.8.4.2 | - | -
PAPSR2: Phosphoadenylyl-sulfate reductase (glutaredoxin) | Glutaredoxin (reduced) + 3'-Phosphoadenylyl sulfate -> Glutaredoxin (oxidized) + H+ + Adenosine 3',5'-bisphosphate + Sulfite | cytosol | 1.8.4.8 | - | -
BPNT: 3',5'-bisphosphate nucleotidase | Adenosine 3',5'-bisphosphate + H2O -> AMP + Phosphate | cytosol | 3.1.3.7 | - | -
RNDR3b: Ribonucleoside-diphosphate reductase (CDP) (glutaredoxin) | CDP C9H12N3O11P2 + Glutaredoxin (reduced) -> DCDP C9H12N3O10P2 + Glutaredoxin (oxidized) + H2O | cytosol | - | - | -
RNDR1b: Ribonucleoside-diphosphate reductase (ADP) (glutaredoxin) | ADP C10H12N5O10P2 + Glutaredoxin (reduced) -> DADP C10H12N5O9P2 + Glutaredoxin (oxidized) + H2O | cytosol | - | - | -
RNDR2b: Ribonucleoside-diphosphate reductase (GDP) (glutaredoxin) | GDP C10H12N5O11P2 + Glutaredoxin (reduced) -> DGDP C10H12N5O10P2 + Glutaredoxin (oxidized) + H2O | cytosol | - | - | -
A5PISO: Arabinose-5-phosphate isomerase | D-Ribulose 5-phosphate <-> D-Arabinose 5-phosphate | cytosol | 5.3.1.13 | HP1429 | -
AMAA: N-acetylmuramoyl-L-alanine amidase | N-Acetyl-D-muramoyl-L-alanine + H2O -> N-Acetyl-D-muramoate + L-Alanine | cytosol | 3.5.1.28 | HP0772 | -
ACONT: Aconitate hydratase | Citrate <-> Isocitrate | cytosol | 4.2.1.3 | acnB | -
AMID4: Amidase | Acetamide + H2O -> Acetate + Ammonium | cytosol | 3.5.1.4 | amiE | -
DKMPPD: 2,3-diketo-5-methylthio-1-phosphopentane degradation reaction | 2,3-diketo-5-methylthio-1-phosphopentane + H2O + O2 -> 2-keto-4-methylthiobutyrate + Formate + 2 H+ + Phosphate | cytosol | - | - | -
C140SN: Fatty acid biosynthesis (n-C14:0) | Acetoacetyl-ACP + 5 Malonyl-[acyl-carrier protein] + 12 H+ + 12 NADPH -> Myristoyl-ACP (n-C14:0ACP) + 5 Acyl carrier protein + 5 CO2 + 6 H2O + 12 NADP+ | cytosol | - | HP0416 or (fabZ and HP0561 and HP0558 and fabI) | -
R12240: phosphate acyltransferase | Acyl-[acyl-carrier protein] + Phosphate <-> Acyl phosphate + Acyl carrier protein | cytosol | 2.3.1.274 | plsX | -
R12241: Glycerol-3-phosphate acyltransferase | Acyl phosphate + Glycerol 3-phosphate <-> 1 Acyl sn glycerol 3 phosphate C1920H3622O700P100 + Phosphate | cytosol | 2.3.1.275 | plsY | -
R01313: Phosphatidylcholine 2-acylhydrolase | Phosphatidic acid Hp specific + H2O <-> CDP-Diacylglycerol Hp specific + Myristoyl-ACP (n-C14:0ACP) + H+ | cytosol | 3.1.1.4 | HP0499 | -
CDAPPA_HP: CDAPPA HP | CDP-Diacylglycerol Hp specific + H2O -> CMP + 2 H+ + Phosphatidic acid Hp specific | cytosol | 3.6.1.26 | cdh | -
DASYN_HP: DASYN HP | CTP C9H12N3O14P3 + Phosphatidic acid Hp specific -> CDP-Diacylglycerol Hp specific + Diphosphate | cytosol | 2.7.7.41 | cdsA | -
PGSA_HP: PGSA HP | CDP-Diacylglycerol Hp specific + Glycerol 3-phosphate <-> CMP + H+ + Phosphatidylglycerol phosphate Hp specific | cytosol | 2.7.8.5 | HP1016 | -
PGPP_HP: PGPP HP | Phosphatidylglycerol phosphate Hp specific + H2O -> Phosphatidylglycerol Hp specific + Phosphate | cytosol | 3.1.3.27 | HP0737 | -
PSSA_HP: PSSA HP | CDP-Diacylglycerol Hp specific + L-Serine <-> CMP + H+ + Phosphatidylserine Hp specific | cytosol | 2.7.8.8 | pssA | -
PSD_HP: PSD HP | H+ + Phosphatidylserine Hp specific -> CO2 + Phosphatidylethanolamine Hp specific | cytosol | 4.1.1.65 | psd | -
PEPT_HP: PEPT HP | CMP + H+ + Phosphatidylethanolamine Hp specific <-> CDPethanolamine + 1,2-Diacylglycerol Hp specific | cytosol | 2.7.8.1 | - | -
DAGK_HP: DAGK HP | 1,2-Diacylglycerol Hp specific + ATP C10H12N5O13P3 -> Phosphatidic acid Hp specific + ADP C10H12N5O10P2 + H+ | cytosol | - | dgkA | -
R12202: lipid A PEA transferase | Phosphatidylethanolamine Hp specific + 1-Dephospho-KDO2-lipid A -> 1-PEtN-KDO2-lipid A + 1,2-Diacylglycerol Hp specific | cytosol | 2.7.8.43 | HP0022 | -
R12219: KDO2-lipid-A hydrolase | 1-PEtN-KDO2-lipid A + H2O -> 1-PEtN-KDO-lipid A + 3-Deoxy-D-manno-2-octulosonate + H+ | cytosol | 3.2.1.144 | HP0579 or HP0580 | -
R12203: 1-PEtN-KDO-lipid-A phosphohydrolase | 1-PEtN-KDO-lipid A + H2O -> 4'-Dephosphorylated 1-PEtN-KDO-lipid A + Phosphate + 2 H+ | cytosol | 3.1.3.- | HP1580 | -
KAS_HP: 3-hydroxy-palmetoyl-ACP synthesis | H+ + Malonyl-[acyl-carrier protein] + Myristoyl-ACP (n-C14:0ACP) + NADPH -> R-3-hydroxypalmitoyl-[acyl-carrier protein] + Acyl carrier protein + CO2 + NADP+ | cytosol | - | - | -
UAGAAT_HP: UAGAAT HP | R-3-hydroxypalmitoyl-[acyl-carrier protein] + UDP-N-acetyl-D-glucosamine -> UDP-3-O-(3-hydroxypalmetoyl)-N-acetylglucosamine + Acyl carrier protein | cytosol | - | lpxA | -
UHGADA_HP: UHGADA HP | H2O + UDP-3-O-(3-hydroxypalmetoyl)-N-acetylglucosamine -> Acetate + UDP-3-O(3-hydroxypalmetoyl)-D-glucosamine | cytosol | - | lpxC | -
U23GAAT_HP: U23GAAT HP | UDP-3-O(3-hydroxypalmetoyl)-D-glucosamine + (R)-3-Hydroxyoctadecanoyl-[acyl-carrier protein] -> Acyl carrier protein + H+ + UDP-2(3-hydroxyoctadecanoyl)-3(3-hydroxypalmetoyl)glucosamine | cytosol | - | lpxD | -
LPADSS_HP: LPADSS HP | LipidX HP + UDP-2(3-hydroxyoctadecanoyl)-3(3-hydroxypalmetoyl)glucosamine -> LipidA HP + 2 H+ + UDP C9H11N2O12P2 | cytosol | - | lpxB | -
USHD_HP: USHD HP | H2O + UDP-2(3-hydroxyoctadecanoyl)-3(3-hydroxypalmetoyl)glucosamine -> 2 H+ + LipidX HP + UMP | cytosol | - | HP0394 | -
URIK1_1: Uridine kinase (ATP:Uridine) | Uridine + ATP C10H12N5O13P3 <-> ADP C10H12N5O10P2 + UMP + H+ | cytosol | - | - | -
PASYN_HP: PASYN HP | 19 carbon cyclopropane-ACP + Glycerol 3-phosphate + Myristoyl-ACP (n-C14:0ACP) + H+ -> 2 Acyl carrier protein + Phosphatidic acid Hp specific | cytosol | - | plsC | -
EDTXS2: Endotoxin Synthesis (myristoyl transferase) | Stearoyl-KDO2-lipid IVA + Myristoyl-ACP (n-C14:0ACP) -> H. pylori KDO2-lipid A + Acyl carrier protein | cytosol | 2.3.1.243 | HP0270 | -
R12201: Lipid A 1-phosphatase | H2O + H. pylori KDO2-lipid A -> 1-Dephospho-KDO2-lipid A + Phosphate + 2 H+ | cytosol | 2.7.8.43 | HP0021 | -
C160SN: Fatty acid biosynthesis (n-C16:0) | Acetoacetyl-ACP + 13 H+ + 6 Malonyl-[acyl-carrier protein] + 14 NADPH -> Palmitoyl-ACP (n-C16:0ACP) + 6 Acyl carrier protein + 6 CO2 + 7 H2O + 14 NADP+ | cytosol | - | HP0416 or (fabZ and HP0561 and HP0558 and fabI) | -
KAS_HP2: 3-hydroxy-octadecanoyl-ACP synthesis | 2 H+ + Malonyl-[acyl-carrier protein] + NADPH + Palmitoyl-ACP (n-C16:0ACP) -> (R)-3-Hydroxyoctadecanoyl-[acyl-carrier protein] + Acyl carrier protein + CO2 + NADP+ | cytosol | - | HP0416 or (fabZ and HP0561 and HP0558 and fabI) | -
C180SN | Acetoacetyl-ACP + 15 H+ + 7 Malonyl-[acyl-carrier protein] + 16 NADPH -> Octadecanoyl-ACP (n-C18:0ACP) + 7 Acyl carrier protein + 7 CO2 + 8 H2O + 16 NADP+ | cytosol | - | HP0416 or (fabZ and HP0561 and HP0558 and fabI) | -
EDTXS1: Endotoxin Synthesis (lauroyl transferase) | Octadecanoyl-ACP (n-C18:0ACP) + KDO-lipid IV(A) HP -> Stearoyl-KDO2-lipid IVA + Acyl carrier protein | cytosol | 2.3.1.241 | HP0280 | -
C181SN: Fatty acid biosynthesis (n-C18:1) | Acetoacetyl-ACP + 14 H+ + 7 Malonyl-[acyl-carrier protein] + 15 NADPH -> Cis-octadec-11-enoyl-[acyl-carrier protein] (n-C18:1) + 7 Acyl carrier protein + 7 CO2 + 8 H2O + 15 NADP+ | cytosol | - | HP0416 or (fabZ and HP0561 and HP0558 and fabI) | -
C190cSN | S-Adenosyl-L-methionine + Cis-octadec-11-enoyl-[acyl-carrier protein] (n-C18:1) -> 19 carbon cyclopropane-ACP + S-Adenosyl-L-homocysteine + H+ | cytosol | - | HP0416 or (fabZ and HP0561 and HP0558 and fabI) | -
CCP | 2 Ferrocytochrome c-553 + Hydrogen peroxide + 2 H+ -> 2 Ferricytochrome c-553 + 2 H2O | cytosol | 1.11.1.5 | HP1461 | -
EHGLAT: L erythro 4 Hydroxyglutamate2 oxoglutarate aminotransferase | 2-Oxoglutarate + L erythro 4 Hydroxyglutamate -> 4 Hydroxy 2 oxoglutarate + L-Glutamate | cytosol | 2.6.1.23 | HP0672 | -
GMHEPPA: D-glycero-D-manno-heptose 1,7-bisphosphate phosphatase | D-Glycero-D-manno-heptose 1,7-bisphosphate + H2O -> D-Glycero-D-manno-heptose 1-phosphate + Phosphate | cytosol | - | gmhB | -
GTPCI: GTP cyclohydrolase I | GTP C10H12N5O14P3 + H2O -> 2-Amino-4-hydroxy-6-(erythro-1,2,3-trihydroxypropyl)dihydropteridine triphosphate + Formate + 2 H+ | cytosol | 3.5.4.16 | folE and HP0959 | -
GTPCII: GTP cyclohydrolase II | GTP C10H12N5O14P3 + 3 H2O -> 2 5 Diamino 6 hydroxy 4 5 phosphoribosylamino pyrimidine + Formate + 3 H+ + Diphosphate | cytosol | - | ribA or ribB | -
H2CO3D: Carboxylic acid dissociation | CO2 + H2O <-> Carbonic acid + H+ | cytosol | 4.2.1.1 | HP1186 or cynT | -
H2CO3D2: Carboxylic acid dissociation | H+ + Bicarbonate <-> Carbonic acid + H+ | cytosol | - | - | -
MAN6PI: Mannose-6-phosphate isomerase | D-Mannose 6-phosphate <-> D-Fructose 6-phosphate | cytosol | 5.3.1.8 | - | -
PGI: Glucose-6-phosphate isomerase | D-Glucose 6-phosphate <-> D-Fructose 6-phosphate | cytosol | 5.3.1.9 | pgi | -
TALA: Transaldolase | Sedoheptulose 7-phosphate + Glyceraldehyde 3-phosphate <-> D-Erythrose 4-phosphate + D-Fructose 6-phosphate | cytosol | 2.2.1.2 | HP1088 or tal | -
HCO3E: HCO3 equilibration reaction | CO2 + H2O <-> H+ + Bicarbonate | cytosol | 4.2.1.1 | cynT or HP1186 | -
HPPK: 2-amino-4-hydroxy-6-hydroxymethyldihydropteridine diphosphokinase | 2 Amino 4 hydroxy 6 hydroxymethyl 7 8 dihydropteridine + ATP C10H12N5O13P3 -> 2 Amino 4 hydroxy 6 hydroxymethyl 7 8 dihydropteridine diphosphate + AMP + 2 H+ | cytosol | - | folK | -
KARA1: Ketol-acid reductoisomerase (2,3-dihydroxy-3-methylbutanoate) | (S)-2-Acetolactate + H+ + NADPH -> (R)-2,3-Dihydroxy-3-methylbutanoate + NADP+ | cytosol | 1.1.1.86 | ilvC | -
KARA2: Ketol-acid reductoisomerase (2-Acetolactate) | (S)-2-Aceto-2-hydroxybutanoate + H+ + NADPH -> (R)-2,3-Dihydroxy-3-methylpentanoate + NADP+ | cytosol | 1.1.1.86 | ilvC | -
NPHS: Naphthoate synthase | O-Succinylbenzoyl-CoA -> CoA + 1,4-Dihydroxy-2-naphthoate | cytosol | 4.1.3.36 | - | -
DHNAOT2 | 1,4-Dihydroxy-2-naphthoate + All-trans-Octaprenyl diphosphate -> 2-Demethylmenaquinone 6 + CO2 + H+ + Diphosphate | cytosol | - | - | -
AMMQT6 | 2-Demethylmenaquinone 6 + S-Adenosyl-L-methionine -> Menaquinone 6 + S-Adenosyl-L-homocysteine + H+ | cytosol | - | ubiE | -
DHORD3 | (S)-Dihydroorotate + Menaquinone 6 <-> Menaquinol 6 + Orotate | cytosol | 1.3.3.1 | pyrD | -
FRD5 | Fumarate + Menaquinol 6 <-> Succinate + Menaquinone 6 | cytosol | 1.3.99.1 | frdB and frdA and frdC | -
MDH4 | L-Malate + Menaquinone 6 -> Menaquinol 6 + Oxaloacetate | cytosol | 1.1.99.16 | mqo | -
LDH_D1: LDH D1 | D-Lactate + Menaquinone 6 <-> Menaquinol 6 + Pyruvate | cytosol | - | HP1222 | -
DHDPS: Dihydrodipicolinate synthase | L-Aspartate 4-semialdehyde + Pyruvate -> 2,3-Dihydrodipicolinate + 2 H2O + H+ | cytosol | 4.2.1.52 | dapA | -
PDH2 | CoA + FMN + H+ + Pyruvate -> Acetyl-CoA + CO2 + Reduced FMN | cytosol | 1.2.7.1 | HP1108 and HP1109 and HP1110 and HP1111 | -
POR5: Pyruvate synthase | CoA + 2 Flavodoxin semi oxidized + Pyruvate <-> Acetyl-CoA + CO2 + 2 Flavodoxin reduced + H+ | cytosol | - | - | -
RNTR4c2: Ribonucleoside-triphosphate reductase (UTP) (flavodoxin) | 2 Flavodoxin reduced + 2 H+ + UTP C9H11N2O15P3 -> 2 Flavodoxin semi oxidized + DUTP C9H11N2O14P3 + H2O | cytosol | - | - | -
FLDR2: Flavodoxin reductase (NADPH) | 2 Flavodoxin semi oxidized + NADPH -> 2 Flavodoxin reduced + H+ + NADP+ | cytosol | - | - | -
RNTR1c2: Ribonucleoside-triphosphate reductase (ATP) (flavodoxin) | ATP C10H12N5O13P3 + 2 Flavodoxin reduced + 2 H+ -> DATP C10H12N5O12P3 + 2 Flavodoxin semi oxidized + H2O | cytosol | - | - | -
NTPP5: Nucleoside triphosphate pyrophosphorylase (datp) | DATP C10H12N5O12P3 + H2O -> DAMP + 2 H+ + Diphosphate | cytosol | 3.6.1.- | HP1240 | -
RNTR3c2: Ribonucleoside-triphosphate reductase (CTP) (flavodoxin) | CTP C9H12N3O14P3 + 2 Flavodoxin reduced + 2 H+ -> DCTP C9H12N3O13P3 + 2 Flavodoxin semi oxidized + H2O | cytosol | - | - | -
RNTR2c2: Ribonucleoside-triphosphate reductase (GTP) (flavodoxin) | 2 Flavodoxin reduced + GTP C10H12N5O14P3 + 2 H+ -> DGTP C10H12N5O13P3 + 2 Flavodoxin semi oxidized + H2O | cytosol | - | - | -
MECDPDH5: 2C-methyl-D-erythritol 2,4 cyclodiphosphate dehydratase | 2-C-methyl-D-erythritol 2,4-cyclodiphosphate + 2 Flavodoxin reduced + 2 H+ -> 2 Flavodoxin semi oxidized + 1-hydroxy-2-methyl-2-(E)-butenyl 4-diphosphate + H2O | cytosol | - | ispG or fldA | -
TMDSf | DUMP + Reduced FMN + 5,10-Methylenetetrahydrofolate -> DTMP + FMN + 5,6,7,8-Tetrahydrofolate | cytosol | 2.1.1.45 | thyX | -
R11225: FMNH2 prenyltransferase | Dimethylallyl diphosphate + Reduced FMN + H+ -> Prenylated FMNH2 + Diphosphate | cytosol | 2.5.1.129 | ubiX | -
rxn10968: HYDA1_New | 2 H+ + Menaquinone 6 -> Menaquinol 6 | cytosol | - | HP0631 and HP0632 and HP0633 and HP0634 | -